Pathway: L-lysine biosynthesis via DAP pathway
Organism: Enterococcus faecium (Streptococcus faecium)

Class: Amino-acid biosynthesis

Sub-pathway: LL-2,6-diaminopimelate from (S)-tetrahydrodipicolinate (succinylase route)
Step 3 of 3: Succinyl-diaminopimelate desuccinylase, gene dapE, UniProt A0A133CNA8, EC 3.5.1.18
  N-succinyl-(2S,6S)-2,6-diaminopimelate + H2O => (2S,6S)-2,6-diaminopimelate + succinate [RHEA:22608]
  Cofactors: Zn(2+)
  Regulation: Inhibited by disulfiram (DSF) and orphenadrine (ORPH), with IC(50) values of 70 uM and 47 uM, respectively.
  Evidence for the pathway: curator inference
Step 3 of 3: Succinyl-diaminopimelate desuccinylase, gene dapE, UniProt A0A1S8KJG1, EC 3.5.1.18
  N-succinyl-(2S,6S)-2,6-diaminopimelate + H2O => (2S,6S)-2,6-diaminopimelate + succinate [RHEA:22608] PMID:38740150
  Cofactors: Zn(2+)
  Evidence for the pathway: curator inference (PMID:38740150)
